2,6-Dihydroxypyridine (cpd01955) in ModelSEED biochemistry

formula C5H5NO2, charge 0, mass 111.0; SMILES O=c1cccc(O)[nH]1; InChIKey WLFXSECCHULRRO-UHFFFAOYSA-N

Synonyms: pyridine-2,6-diol

KEGG C03056; MetaCyc CPD-123; ChEBI 17681

Formed in:
- H2O + 2,6-Dihydroxypseudooxynicotine => H+ + 2,6-Dihydroxypyridine + 4-Methylaminobutyrate (rxn07346, EC 3.7.1.-, 3.7.1.19)
Consumed in:
- NADH + O2 + H+ + 2,6-Dihydroxypyridine => H2O + NAD + 2,3,6-Trihydroxypyridine (rxn02881, EC 1.14.13.10)